MNXR204929: reaction in the MetaNetX namespace

Reaction: H(+) (MNXM1) + pentaglutamyl folate (MNXM73177) + L-glutamate (MNXM741173) = Hexaglutamyl folate (MNXM56392) + H2O (WATER)
Mass and charge balanced.

The same reaction in each source database:
- VMH GGH_6DHFe: Water + hexaglutamyl folate (DHF) => L-glutamate + pentaglutamyl folate (DHF)
- VMH GGH_6DHFl: Water + hexaglutamyl folate (DHF) => pentaglutamyl folate (DHF) + L-glutamate
